Acetate utilization
Source: PANTHER, through Pathway Commons. Organism: Homo sapiens.
The pairs below are inferred automatically from reactions and complexes. Any citations are for those, not for the pair itself.

Network:
- Each of acetyl-CoA, adenosine 5'-monophosphate, diphosphate group is consumed under control of ACSS1, ACSS2, ACSS3.
- Each of coenzyme A, acetyl dihydrogen phosphate is used to produce acetyl-CoA.
- Each of acetyl-CoA, diphosphate group is used to produce ATP(4-), acetate, coenzyme A.
- adenosine 5'-monophosphate is used to produce acetate, coenzyme A; ATP(4-) [PMID 438652, 6173037, 6639941, 8584017, 9784915, 10479480 and 10 more].
- acetate is used to produce acetyl dihydrogen phosphate.
- Each of ACSS1, ACSS2, ACSS3 controls production of ATP(4-), acetate, coenzyme A.
- coenzyme A reacts with acetyl dihydrogen phosphate.
- acetyl-CoA reacts with adenosine 5'-monophosphate, diphosphate group.
- adenosine 5'-monophosphate reacts with diphosphate group.

Genes (3): ACSS1, ACSS2, ACSS3
Small molecules (7): ATP(4-); acetate; acetyl dihydrogen phosphate; acetyl-CoA; adenosine 5'-monophosphate; coenzyme A; diphosphate group